MNXR162743: Transport of Sphingomyelin (D18:1/18:1), Active

Reaction: H(+) (MNXM1) [side 1] + ADP (MNXM40333) [side 1] + Sm (D18:1/18:1), Sphingomyelin (MNXM744892) [side 2] + phosphate (MNXM9) [side 1] = ATP (MNXM3) [side 1] + Sm (D18:1/18:1), Sphingomyelin (MNXM744892) [side 1] + H2O (WATER) [side 1]
Mass and charge balanced. Transport between compartments.

The same reaction in each source database:
- BiGG SPHMYLN181181_hs_ATPt (Transport of Sphingomyelin (D18:1/18:1), Active): ADP C10H12N5O10P2 [cytosol] + H+ [cytosol] + Phosphate [cytosol] + Sm (D18:1/18:1), Sphingomyelin [extracellular] = ATP C10H12N5O13P3 [cytosol] + H2O H2O [cytosol] + Sm (D18:1/18:1), Sphingomyelin [cytosol]
